Malonyl-CoA biosynthesis in Yersinia pseudotuberculosis serotype IB (strain PB1/+)

Class: Lipid metabolism

Sub-pathway: malonyl-CoA from acetyl-CoA
Step 1 of 1: Acetyl-coenzyme A carboxylase carboxyl transferase subunit alpha, gene accA (YPTS_3107), UniProt B2JZ18, EC 2.1.3.15
  N(6)-carboxybiotinyl-L-lysyl-[protein] + acetyl-CoA = N(6)-biotinyl-L-lysyl-[protein] + malonyl-CoA [RHEA:54728]
  Location: Cytoplasm
  Function: Component of the acetyl coenzyme A carboxylase (ACC) complex. First, biotin carboxylase catalyzes the carboxylation of biotin on its carrier protein (BCCP) and then the CO(2) group is transferred by the carboxyltransferase to acetyl-CoA to form malonyl-CoA.
  Evidence for the pathway: by sequence model
Step 1 of 1: Acetyl-coenzyme A carboxylase carboxyl transferase subunit beta, gene accD (YPTS_2711), UniProt B2K8H3, EC 2.1.3.15
  N(6)-carboxybiotinyl-L-lysyl-[protein] + acetyl-CoA = N(6)-biotinyl-L-lysyl-[protein] + malonyl-CoA [RHEA:54728]
  Cofactors: Zn(2+)
  Location: Cytoplasm
  Evidence for the pathway: by sequence model
